Cabp5 (MGI:MGI:1352746)
Organism: Mus musculus
Type: Gene Ontology causal activity model

Other statements:
- Cabp5 (located in cytosol) [sequence orthology: GO_REF:0000008]